CoxE-[CoxF-Cu2+] (cpd48681) in ModelSEED biochemistry

MetaCyc CoxE-CoxF-CU+2

Formed in:
- a CoxE protein + [CoxF]-bound-Cu2+ <=> CoxE-[CoxF-Cu2+] (rxn59377)
Consumed in:
- ETR-Quinols + CoxE-[CoxF-Cu2+] <=> ETR-Quinones + CoxE-[CoxF-Cu+] (rxn57522)